Lipoprotein biosynthesis (signal peptide cleavage) in Chlamydia trachomatis serovar D (strain ATCC VR-885 / DSM 19411 / UW-3/Cx)

Class: Protein modification

Member: Lipoprotein signal peptidase, gene lspA (CT_408), UniProt O84413, EC 3.4.23.36
  Release of signal peptides from bacterial membrane prolipoproteins. Hydrolyzes -Xaa-Yaa-Zaa-|-(S,diacylglyceryl)Cys-, in which Xaa is hydrophobic (preferably Leu), and Yaa (Ala or Ser) and Zaa (Gly or Ala) have small, neutral side chains.
  Location: Cell inner membrane; Multi-pass membrane protein
  Evidence for the pathway: by sequence model
